One subsystem of Escherichia coli str. B substr. BL21(DE3) (BioModels MODEL2408040002), a genome-scale metabolic model of Escherichia coli: 1 reaction and 2 genes.
The model assigns no subsystems; reactions are grouped by the KEGG pathway of their KEGG reaction, so a group may be only a fragment of its pathway.

- DTDPglucose → DTDP-4-dehydro-6-deoxy-D-glucose + H2O in the cytosol. DTDPglucose 4,6-dehydratase (EC 4.2.1.46), encoded by rffG [ECD_03666] or rfbB [ECD_01947].

Subsystem: Biosynthesis of vancomycin group antibiotics